Calcineurin-regulated NFAT-dependent transcription in lymphocytes
Source: NCI Pathway Interaction Database, through Pathway Commons. Organism: Homo sapiens.
These relations were computed from reaction records, so a cited paper may support only one of the underlying steps.

Network:
- Ca ++ affects CALM1 [PMID 9852580, 15381065, 15628869]; CALM2, CALM3 [PMID 9852580]; CBLB, ITCH [PMID 14973438]; RNF128 [PMID 12705856, 14973438].
- BATF3 controls expression of IL2 [PMID 1737937, 8397339, 10878360].
- Each of CALM1, CALM2, CALM3 controls expression of CBLB, ITCH [PMID 14973438]; RNF128 [PMID 12705856, 14973438].
- CREM controls expression of IL2 [PMID 1737937, 8397339, 9545284].
- E2F1 controls expression of CDK4 [PMID 12453415].
- Each of EGR1, EGR4 controls expression of TNF [PMID 7982959, 8376940, 12560487, 16210616].
- Each of EGR2, EGR3 controls expression of FASLG [PMID 10755616]; IL2 [PMID 15834410].
- FOS controls expression of CD40LG [PMID 11254715]; CSF2 [PMID 7891702, 8240350, 8289796]; CXCL8 [PMID 7510691, 16197369, 16809637, 16846747]; FASLG [PMID 8612134, 9395475, 10570264, 10970869, 19720122]; IFNG [PMID 7759501, 8623163, 12732656, 15814665, 16237086]; IL2RA [PMID 11927626, 12065418]; IL2 [PMID 1737937, 1740658, 8397339, 9545284, 10671476, 10878360 and 6 more]; IL3 [PMID 9047239]; IL4 [PMID 7749982, 8284217, 10970869, 12705856, 14573767]; IL5 [PMID 7648395, 9195954, 12452838, 15826950, 16373364]; PTGS2 [PMID 10816557, 11356833].
- Each of FOSL1, JUNB controls expression of IL2 [PMID 8441422].
- FOXP3 controls expression of CTLA4, IL2RA [PMID 16873067, 17377532]; IL2 [PMID 16873067, 17377532, 18567616].
- IRF4 controls expression of IL4 [PMID 8674125, 11956291, 12374808].
- JUN controls expression of CD40LG [PMID 11254715]; CSF2 [PMID 7891702, 8240350]; CXCL8 [PMID 7510691, 15256456, 16197369, 16809637, 16846747]; FASLG [PMID 8612134, 9395475, 10570264, 10970869, 19720122]; IFNG [PMID 7759501, 8623163, 8943243, 9558063, 11786644, 11801649 and 4 more]; IL2RA [PMID 11927626, 12065418, 14660657]; IL2 [PMID 1737937, 1740658, 8397339, 9545284, 10671476, 10878360 and 6 more]; IL3 [PMID 9047239]; IL4 [PMID 7749982, 8284217, 10970869, 12705856, 14573767]; IL5 [PMID 7648395, 9195954, 12452838, 15826950, 16373364]; PTGS2 [PMID 10816557, 11356833, 22288910].
- MAF controls expression of IL4 [PMID 8674125, 9889198, 11956291, 12374808].
- NFATC1 controls expression of CD40LG [PMID 11254715]; CDK4 [PMID 12453415]; CSF2 [PMID 7891702, 8240350]; CXCL8 [PMID 7510691]; EGR2, EGR3 [PMID 10755616]; FASLG [PMID 10570264, 10970869]; IFNG [PMID 8623163, 11927626, 12732656, 15814665, 16237086]; IL2RA [PMID 11927626, 12065418]; IL2 [PMID 1737937, 8397339, 8441422, 9545284, 10671476, 10878360 and 4 more]; IL3 [PMID 9047239]; IL4 [PMID 7749982, 8284217, 8674125, 10623828, 10970869, 11956291 and 3 more]; IL5 [PMID 9195954, 12452838]; PTGS2 [PMID 10816557, 11356833]; TNF [PMID 7982959, 8376940, 12560487, 16210616].
- NFATC2 controls expression of CASP3, DGKA, GBP3, IKZF1, PTPN1, PTPRK, SLC3A2 [PMID 12086671]; CD40LG [PMID 11254715]; CDK4 [PMID 12453415]; CSF2 [PMID 7891702, 8240350]; CTLA4 [PMID 16873067]; CXCL8 [PMID 7510691]; EGR2, EGR3 [PMID 10755616]; FASLG [PMID 8612134, 9395475, 10570264, 10970869]; IFNG [PMID 8623163, 10894164, 12055628, 12732656, 14607827, 15814665 and 1 more]; IL2RA [PMID 11927626, 12065418, 16873067]; IL2 [PMID 1737937, 1740658, 8397339, 8441422, 9545284, 10671476 and 8 more]; IL3 [PMID 9047239]; IL4 [PMID 7749982, 8284217, 8674125, 10894164, 10970869, 11956291 and 5 more]; IL5 [PMID 9195954, 12452838, 15826950]; NFATC1 [PMID 11786533, 12121669]; PTGS2 [PMID 10816557, 11356833, 12493747]; TNF [PMID 7982959, 8376940, 12560487, 16210616].
- NFATC3 controls expression of CD40LG [PMID 11254715]; CDK4 [PMID 12453415]; CSF2 [PMID 7891702, 8240350]; CXCL8 [PMID 7510691]; EGR2, EGR3 [PMID 10755616]; FASLG [PMID 10570264, 10970869]; IFNG [PMID 8623163, 12732656, 15814665, 16237086]; IL2RA [PMID 11927626, 12065418]; IL2 [PMID 1737937, 8397339, 8441422, 9545284, 10671476, 10878360 and 4 more]; IL3 [PMID 9047239]; IL4 [PMID 7749982, 8284217, 8674125, 10970869, 11956291, 12374808 and 2 more]; IL5 [PMID 9195954, 12452838]; NFATC1 [PMID 11786533, 12121669]; PTGS2 [PMID 10816557, 11356833]; TNF [PMID 7982959, 8376940, 12560487, 16210616].
- PPARG controls expression of IL2 [PMID 10671476]; IL4 [PMID 14573767].
- RNF128 controls expression of IL2, IL4 [PMID 12705856].
- Found in complexes with one another: BATF3, JUN, NFATC2 [PMID 9510247, 12370307, 14668816, 14681455, 23661758, 28186491 and 1 more].
- Found in complexes with one another: FOS, JUN, NFATC2 [PMID 7816143, 8628277, 9334186, 9443941, 9510247, 9732876 and 8 more].
- Found in complexes with one another: FOSL1, JUNB, NFATC2.
- Found in complexes with one another: IRF4, MAF, NFATC2.
- Found in complexes with one another: CREM, NFATC2.
- Found in complexes with one another: EGR1, NFATC2.
- Found in complexes with one another: EGR4, NFATC2.
- Found in complexes with one another: FOXP3, NFATC2.
- Found in complexes with one another: NFATC2, PPARG.
- Found in complexes with one another: BATF3, JUN, NFATC1.
- Found in complexes with one another: FOS, NFATC1.
- Found in complexes with one another: FOSL1, JUNB, NFATC1.
- Found in complexes with one another: IRF4, MAF, NFATC1.
- Found in complexes with one another: CREM, NFATC1.
- Found in complexes with one another: EGR1, NFATC1.
- Found in complexes with one another: EGR4, NFATC1.
- Found in complexes with one another: NFATC1, PPARG.
- Found in complexes with one another: BATF3, JUN, NFATC3.
- Found in complexes with one another: FOS, NFATC3.
- Found in complexes with one another: FOSL1, JUNB, NFATC3.
- Found in complexes with one another: IRF4, MAF, NFATC3.
- Found in complexes with one another: CREM, NFATC3.
- Found in complexes with one another: EGR1, NFATC3.
- Found in complexes with one another: EGR4, NFATC3.
- Found in complexes with one another: NFATC3, PPARG.

Genes (45): BATF3, CALM1, CALM2, CALM3, CASP3, CBLB, CD40LG, CDK4, CREM, CSF2, CTLA4, CXCL8, DGKA, E2F1, EGR1, EGR2, EGR3, EGR4, FASLG, FOS, FOSL1, FOXP3, GBP3, IFNG, IKZF1, IL2, IL2RA, IL3, IL4, IL5, IRF4, ITCH, JUN, JUNB, MAF, NFATC1, NFATC2, NFATC3, PPARG, PTGS2, PTPN1, PTPRK, RNF128, SLC3A2, TNF
Small molecules (1): Ca ++